Curated chemical-gene interactions, Comparative Toxicogenomics Database
Organism: Rattus norvegicus

The compound affects the localization of protein:
- Ocln, Tjp1 (PMID 17463180)
- Abcb11 (PMID 12702498)
- Abcc2 (PMID 12029626)
- Prkca (PMID 18972403)

The compound results in decreased secretion of protein:
- Abcb11, Abcc2 (PMID 29090346)

The compound results in increased phosphorylation of protein:
- Akt1, Igf1r (PMID 29090346)

The compound results in decreased activity of protein:
- Abcb11 (PMID 10869290)

The compound results in decreased expression of protein:
- Aqp8 (PMID 17110522)

Interactions in context:
- ABCB1 results in increased transport of the compound (PMID 9794924)
- Daunorubicin inhibits the reaction [ABCB1 results in increased transport of the compound] (PMID 9794924)
- estriol-16 alpha-(beta-D-glucuronide) inhibits the reaction [ABCB1 results in increased transport of the compound] (PMID 9794924)
- estriol 17-glucuronide inhibits the reaction [ABCB1 results in increased transport of the compound] (PMID 9794924)
- the compound affects the localization of and affects the activity of ABCB11 protein (PMID 15763547)
- Go 6976 inhibits the reaction [the compound affects the localization of ABCB11 protein] (PMID 18972403, 20815017)
- IGF1R protein affects the reaction [the compound affects the localization of ABCB11 protein] (PMID 29090346)
- tyrphostin AG 1024 inhibits the reaction [the compound affects the localization of ABCB11 protein] (PMID 29090346)
- Wortmannin inhibits the reaction [the compound affects the localization of ABCB11 protein] (PMID 20815017)
- ABCC2 protein affects the susceptibility to the compound (PMID 12702498)
- ABCC2 protein affects the transport of the compound (PMID 12642476, 15904671)
- ABCC2 protein modified form results in increased transport of the compound (PMID 15904671)
- ABCC2 protein results in increased transport of the compound (PMID 18436619)
- abietic acid inhibits the reaction [ABCC2 protein results in increased transport of the compound] (PMID 18436619)
- AG 1879 inhibits the reaction [the compound results in decreased activity of ABCC2 protein] (PMID 25813982)
- Bucladesine inhibits the reaction [the compound affects the localization of ABCC2 protein] (PMID 12029626)
- CL 387785 inhibits the reaction [the compound affects the localization of and results in decreased activity of ABCC2 protein] (PMID 25813982)
- EGF protein inhibits the reaction [Fulvestrant inhibits the reaction [the compound results in decreased activity of ABCC2 protein]] (PMID 25813982)
- EGFR protein promotes the reaction [the compound affects the localization of and results in decreased activity of ABCC2 protein] (PMID 25813982)
- the compound affects the localization of and results in decreased activity of ABCC2 protein (PMID 25813982)
- Fulvestrant inhibits the reaction [the compound results in decreased activity of ABCC2 protein] (PMID 25813982)
- Glycyrrhetinic Acid inhibits the reaction [ABCC2 protein results in increased transport of the compound] (PMID 18436619)
- Go 6976 inhibits the reaction [the compound affects the localization of ABCC2 protein] (PMID 18972403, 20815017, 29052767)
- IGF1R protein affects the reaction [the compound affects the localization of ABCC2 protein] (PMID 29090346)
- Protein Kinase Inhibitors inhibits the reaction [the compound results in decreased activity of ABCC2 protein] (PMID 25813982)
- RTKI cpd inhibits the reaction [the compound affects the localization of and results in decreased activity of ABCC2 protein] (PMID 25813982)
- tyrphostin AG 1024 inhibits the reaction [the compound affects the localization of ABCC2 protein] (PMID 29090346)
- Wortmannin inhibits the reaction [the compound affects the localization of ABCC2 protein] (PMID 20815017)
- tyrphostin AG 1024 inhibits the reaction [the compound results in increased phosphorylation of AKT1 protein] (PMID 29090346)
- the compound results in increased phosphorylation of and results in increased activity of EGFR protein (PMID 25813982)
- RTKI cpd inhibits the reaction [the compound results in increased phosphorylation of and results in increased activity of EGFR protein] (PMID 25813982)
- the compound results in increased phosphorylation of and results in increased activity of ESR1 protein (PMID 25813982)
- [HGF protein results in increased expression of SLCO1A1 protein] which results in increased uptake of the compound (PMID 18031729)
- HGF protein results in increased uptake of the compound (PMID 18031729)
- ochratoxin A inhibits the reaction [HGF protein results in increased uptake of the compound] (PMID 18031729)
- Ouabain inhibits the reaction [HGF protein results in increased uptake of the compound] (PMID 18031729)
- SLCO1A1 protein affects the reaction [HGF protein results in increased uptake of the compound] (PMID 18031729)
- Sulfobromophthalein inhibits the reaction [HGF protein results in increased uptake of the compound] (PMID 18031729)
- 4-(6-bromo-1,3-benzodioxol-5-yl)-3a,4,5,9b-3H-cyclopenta(c)quinoline inhibits the reaction [the compound results in increased phosphorylation of IGF1R protein] (PMID 29090346)
- Go 6976 inhibits the reaction [the compound affects the localization of PRKCA protein] (PMID 18972403)
- the compound inhibits the reaction [SLC22A8 protein results in increased uptake of Cimetidine] (PMID 15319347)
- Desoxycorticosterone inhibits the reaction [SLCO1A1 protein results in increased uptake of the compound] (PMID 11883641)
- hexadecafluoro-nonanoic acid inhibits the reaction [SLCO1A1 protein results in increased import of the compound] (PMID 19915082)
- Ibuprofen inhibits the reaction [SLCO1A1 protein results in increased uptake of the compound] (PMID 11883641)
- Indomethacin inhibits the reaction [SLCO1A1 protein results in increased uptake of the compound] (PMID 11883641)
- Ketoprofen inhibits the reaction [SLCO1A1 protein results in increased uptake of the compound] (PMID 11883641)
- Naproxen inhibits the reaction [SLCO1A1 protein results in increased uptake of the compound] (PMID 11883641)
- perfluorodecanoic acid inhibits the reaction [SLCO1A1 protein results in increased import of the compound] (PMID 19915082)
- perfluoroundecanoic acid inhibits the reaction [SLCO1A1 protein results in increased import of the compound] (PMID 19915082)
- Quinidine inhibits the reaction [SLCO1A1 protein results in increased uptake of the compound] (PMID 11883641)
- SLCO1A1 protein results in increased import of the compound (PMID 19915082)
- SLCO1A1 protein results in increased uptake of the compound (PMID 11883641, 34619012)
- Bile Acids and Salts inhibits the reaction [SLCO1A2 protein results in increased uptake of the compound] (PMID 19464309)
- SLCO1A2 protein results in increased uptake of the compound (PMID 19464309)
- Bile Acids and Salts inhibits the reaction [SLCO1B3 protein results in increased uptake of the compound] (PMID 19464309)
- SLCO1B3 protein results in increased uptake of the compound (PMID 19464309)
- the compound results in increased phosphorylation of and results in increased activity of SRC protein (PMID 25813982)
- Protein Kinase Inhibitors inhibits the reaction [the compound results in increased phosphorylation of and results in increased activity of SRC protein] (PMID 25813982)
- RTKI cpd inhibits the reaction [the compound results in increased phosphorylation of and results in increased activity of SRC protein] (PMID 25813982)

Effects on cell and tissue processes:
- the compound results in increased endocytosis, in Jejunum (PMID 29052767)
- [the compound results in increased endocytosis] which affects the localization of ABCC2 protein, in Jejunum (PMID 29052767)
- Go 6976 inhibits the reaction [the compound results in increased endocytosis], in Jejunum (PMID 29052767)
- Go 6976 inhibits the reaction [[the compound results in increased endocytosis] which affects the localization of ABCC2 protein], in Jejunum (PMID 29052767)
- the compound affects protein localization, in Jejunum (PMID 29052767)
- [the compound affects protein localization] which affects the localization of ABCC2 protein, in Jejunum (PMID 29052767)
- Go 6976 inhibits the reaction [the compound affects protein localization], in Jejunum (PMID 29052767)
- Go 6976 inhibits the reaction [[the compound affects protein localization] which affects the localization of ABCC2 protein], in Jejunum (PMID 29052767)

Compound: estradiol-17 beta-glucuronide (MeSH C025483)
